Possible Homo sapiens genes, matched automatically to the figure's text: RHO, ROCK1, ROCK2, COL1A2, COL1A1

Caption: Different GPCR subclasses can contribute to or reduce fibrosis. Gαq/11 activates PI3K and PLC, leading to an increase in Ca2+ and the assembly of actin. Gα12/13 promotes actin assembly through Rho GTPases and ROCK1/2 signaling. Gαi/o inhibits cAMP and activates cell proliferation through the MAPK pathway. Agonists that activate GPCRs that are coupled to Gαq, Gα12/13, and Gαi/o G protein subclasses lead to fibrotic gene expression through YAP/TAZ and MRTF-A nuclear localization. Conversely, agonists that activate GPCRs that are coupled to Gαs produce cAMP. This promotes destabilized actin and sequesters YAP/TAZ and MRTF-A. cAMP signaling activates PKA and Epac. PKA canonically activates CREB, which promotes cathepsin gene expression and also phosphorylates v-ATPases, which acidifies lysosomes. cAMP stimulates Epac as well, which promotes Rap1 activity to increase collagen recognition and β1 integrin activation
Paper: Integration of cAMP and TRPV4 Signaling to Optimize Collagen Remodeling for Management of Fibrosis. Connie Di Raimo, et al. Cells. 2026 Jan;15(1). PMC12785372, F3
Pathway figure: Different GPCR subclasses can contribute to or reduce fibrosis
